Top2b-regulated gene, Bbs7, is an essential protein for BBSome-mediated ciliary trafficking
Top2b-Regulated Genes and Pathways Linked to Retinal Homeostasis and Degeneration. Merna M. Ibrahim, et al. Cells. 2025 Jun;14(12). PMC12191222, F2

The Top2b-regulated gene, Bbs7, is an essential protein for BBSome-mediated ciliary trafficking. Pathway based on Chandra et al., 2022 [17], Hsu et al., 2021 [18], Milacic et al., 2024 [14], Li et al., 2017 [11], and Weinbrecht et al., 2017 [16]. Bbs7 mutations cause shortened outer segments and cone–rod dystrophy. Red arrows denote downregulation, while red crosses in this figure denote the absence of promoter binding and inhibition. The upward blue arrow represents upregulation

Text mining of the figure suggests these Homo sapiens genes: TOP2B, RAB3IP, LZTFL1
